Relations of Homo sapiens psychosine sulfate in Recon X, through Pathway Commons
These relations were computed from reaction records, so a cited paper may support only one of the underlying steps.

psychosine sulfate is produced from 3'-phosphonato-5'-adenylyl sulfate(4-) [PMID 1330860]; psychosine(1+) [PMID 1330860].